Nocuolactylate A, Nocuolactylate B, Nocuolactylate C biosynthetic gene cluster from Nodularia sp. LEGE 06071 (MIBiG BGC0002597)

Organism: Nodularia sp. LEGE 06071 (NCBI taxon 2777965)
Biosynthetic class: NRPS, Type I; PKS
Locus: MW071172.1, positions 1-36795
Annotation: completeness unknown, quality questionable.

Compounds
- Nocuolactylate A: C31H53ClN2O6, 584.3592 Da; class Fatty acid derivate; SMILES CCCCCC1=NN(C(=O)CCOC(=O)[C@H](C)OC(=O)C/C=C/CCCCCCCCCl)O[C@H](CCCCC)C1; bioactivity: anticancer at 0.77 micromolar, anti-Gram-negative at 1.0 mg/mL, anti-Gram-positive at 1.0 mg/mL; structure evidence: NMR [doi:10.1002/anie.202015105]; MS/MS [doi:10.1002/anie.202015105]; database ids npatlas:NPA033255
- Nocuolactylate B: C31H52Cl2N2O6, 618.3202 Da; class Fatty acid derivate; SMILES CCCCCC1=NN(C(=O)CCOC(=O)[C@H](C)OC(=O)C/C=C/CCCCCCCC(Cl)Cl)O[C@H](CCCCC)C1; bioactivity: anticancer at 2.15 micromolar, anti-Gram-negative at 1.0 mg/mL, anti-Gram-positive at 1.0 mg/mL; structure evidence: NMR [doi:10.1002/anie.202015105]; MS/MS [doi:10.1002/anie.202015105]; database ids npatlas:NPA033256
- Nocuolactylate C: C31H54N2O6, 550.3982 Da; class Fatty acid derivate; SMILES CCCCCCCC/C=C/CC(=O)O[C@@H](C)C(=O)OCCC(=O)N1N=C(CCCCC)C[C@@H](CCCCC)O1; structure evidence: MS/MS [doi:10.1002/anie.202015105]; database ids npatlas:NPA033257

Genes, in cluster order
- nocA (QOV09179.1; 212 aa, - strand): NocA
- noc_orf2 (QOV09180.1; 77 aa, - strand): Noc_ORF2
- nocB (QOV09181.1; 184 aa, - strand): NocB
- nocD (QOV09182.1; 232 aa, - strand): NocD
- nocE (QOV09183.1; 486 aa, - strand): NocE. predicted role: biosynthetic, additional; domains FMO-like, Pyr_redox_2
- nocF (QOV09184.1; 872 aa, - strand): NocF. predicted role: biosynthetic, additional; domain order Aminotran_3
- nocG (QOV09185.1; 347 aa, - strand): NocG. predicted role: biosynthetic, additional; domains fabH
- nocH (QOV09186.1; 697 aa, - strand): NocH. predicted role: biosynthetic; domain order CAL_domain - ACP
- nocI (QOV09187.1; 373 aa, - strand): NocI. predicted role: biosynthetic, additional
- nocJ (QOV09188.1; 327 aa, - strand): NocJ
- nocK (QOV09189.1; 377 aa, - strand): NocK
- noc_ORF3 (QOV09190.1; 71 aa, + strand): Noc_ORF3
- clyA_nocL (QOV09198.1; 642 aa, + strand): ClyA/NocL. predicted role: biosynthetic, additional; domain order CAL_domain
- nocC (QOV09199.1; 535 aa, + strand): NocC. predicted role: biosynthetic, additional; domains Acyl-CoA_dh_N, Acyl-CoA_dh_M, Acyl-CoA_dh_1
- clyB_nocM (QOV09191.1; 94 aa, + strand): ClyB/NocM. predicted role: biosynthetic, additional; domain order ACP
- clyC_nocO (QOV09192.1; 434 aa, + strand): ClyC/NocO
- clyE_nocP (QOV09193.1; 949 aa, + strand): ClyE/NocP. predicted role: biosynthetic; domain order PKS_KS(Hybrid-KS) - PKS_AT - PKS_PP
- clyF_nocQ (QOV09194.1; 2317 aa, + strand): ClyF/NocQ. predicted role: biosynthetic; domain order Condensation_LCL - CAL_domain - PKS_KR - PCP - Thioesterase
- nocR (QOV09197.1; 438 aa, + strand): NocR
- nocS (QOV09195.1; 1168 aa, + strand): NocS
- nocT (QOV09196.1; 596 aa, + strand): NocT

References: PMID 33599093, doi:10.1002/anie.202015105